Candidate Mus musculus genes, from OCR of the figure and alias matching: Hct, Myb, Lar

Paper: PMC9024522
Pathway figure: Does Plant Breeding for Antioxidant-Rich Foods Have an Impact on Human Health?
